Mitochondrial pathway: Translation factors
Species: Homo sapiens
Database: MitoCarta3.0 (Rath et al. 2021, PMID:33174596)
Parent terms: is a Translation

Members (16):
- COX14 (cytochrome c oxidase assembly factor COX14): (inner membrane)
- MRPL58 (mitochondrial ribosomal protein L58): (matrix)
- TUFM (Tu translation elongation factor, mitochondrial): (matrix)
- GFM2 (GTP dependent ribosome recycling factor mitochondrial GFM2): (matrix)
- COA3 (cytochrome c oxidase assembly factor 3): (inner membrane)
- TSFM (Ts translation elongation factor, mitochondrial): (matrix)
- TIMM21 (translocase of inner mitochondrial membrane 21): (inner membrane)
- MRRF (mitochondrial ribosome recycling factor): (matrix)
- MTRF1 (mitochondrial translation release factor 1): (matrix)
- TACO1 (translational activator of cytochrome c oxidase I): (matrix)
- MTRF1L (mitochondrial translation release factor 1 like): (matrix)
- MTIF3 (mitochondrial translational initiation factor 3): (matrix)
- MTRFR (mitochondrial translation release factor in rescue): (matrix)
- HEMK1 (HemK methyltransferase 1, mitochondrial release factors N(5)-glutamine): (matrix)
- GFM1 (G elongation factor mitochondrial 1): (matrix)
- MTIF2 (mitochondrial translational initiation factor 2): (matrix)
